One subsystem of OptFlux repository model iLB1027, a genome-scale metabolic model of an organism that the file does not name: 1 reaction and 1 gene.
The model file names no subsystems; reactions are grouped by the subsystem or pathway that their identifiers have in BiGG, VMH, KEGG or MetaCyc, so a group may be only a fragment of its pathway.

- L-Threonine -> NH4+ + 2-Oxobutanoate in the cytoplasm. L-threonine deaminase (EC 1.1.1.103), encoded by G_311078.

Subsystem: Glycine and Serine Metabolism